2-dehydropantoate 2-reductase
KEGG ortholog K24263
Symbol: panG
EC: 1.1.1.169

[Reactions catalysed]
  (R)-Pantoate + NADP+ <=> 2-Dehydropantoate + NADPH + H+ (R02472)

[Pathways]
  Pantothenate and CoA biosynthesis (map00770)
  Metabolic pathways (map01100)
  Biosynthesis of secondary metabolites (map01110)

[Functional classification]
  Enzymes > 1. Oxidoreductases > 1.1  Acting on the CH-OH group of donors > 1.1.1  With NAD+ or NADP+ as acceptor > 1.1.1.169  2-dehydropantoate 2-reductase

[Cross-references]
  GO: 0008677

[References]
  Miller CN et al. PanG, a new ketopantoate reductase involved in pantothenate synthesis. J Bacteriol 195:965-76 (2013) doi:10.1128/JB.01740-12
